Text mining of the figure suggests these Homo sapiens genes: LIPE, CLEC10A, MGLL, PLIN1, GNAS, GNAL, FAS, FASN, APOE, APOA1, APOA2, APOA4, APOA5, CAMP

Caption: Potential lipid biomarkers pathway. (A) Triglyceride metabolic pathway; (B) Metabolic pathways of fat digestion and absorption.
Paper: Exploring therapeutic mechanisms of Chuan Huang Fang-II in the treatment of acute kidney injury on chronic kidney disease patients from the perspective of lipidomics. Ling Chen, et al. Ren Fail. 2024;46(1):2356021. PMC11132756, F7
Pathway figure: Exploring therapeutic mechanisms of Chuan Huang Fang-II in the treatment of acute kidney injury on chronic kidney disease patients from the perspective of lipidomics
